(+)-5-chloromuconolactone (cpd22749) in ModelSEED biochemistry

formula C6H4ClO4, charge -1, mass 175.0; SMILES O=C1C=CC(C(Cl)C(=O)[O-])O1; InChIKey KGCZGOVWTWDEQD-UHFFFAOYSA-M

MetaCyc CPD-10638

Formed in:
- H+ + Cl- + 4-Carboxymethylenebut-2-en-4-olide <=> (+)-5-chloromuconolactone (rxn20846, EC 5.5.1.-)
- H+ + 2-Chloro-cis,cis-muconate <=> (+)-5-chloromuconolactone (rxn25898)
Consumed in:
- (+)-5-chloromuconolactone <=> H+ + Cl- + trans-4-Carboxymethylenebut-2-en-4-olide (rxn25915)